BRD10 (KIAA2026)
Signalling relations curated in SPIKE. Organism: Homo sapiens.

Interacts with: CREB1 (Y2H) [PMID 20936779]; CDC42 (Y2H) [PMID 20936779]; ATXN1 (IP) [PMID 16713569]